A KEGG ortholog group

Diseases
  Kaya-Barakat-Masson syndrome (H02726)

Functional classification
  KEGG Orthology (KO) > Brite Hierarchies > Protein families: genetic information processing > Membrane trafficking
  Membrane trafficking > Endoplasmic reticulum (ER) - Golgi transport > Forward pathways > Rab associated proteins

Name of this ortholog: protein transport protein YIF1
KEGG ortholog K20362
Symbol: YIF1

Genes in model organisms
  Homo sapiens (human): YIF1A, YIF1B
  Mus musculus (house mouse): Yif1a, Yif1b
  Drosophila melanogaster (fruit fly): Yif1
  Caenorhabditis elegans (nematode): yif-1
  Saccharomyces cerevisiae (budding yeast): YIF1
  Arabidopsis thaliana (thale cress): AT1G30890, AT3G59500
  Rattus norvegicus (rat): Yif1a, Yif1b
  Danio rerio (zebrafish): yif1a, yif1b
  Schizosaccharomyces pombe (fission yeast): hrf1
  Oryza sativa japonica (Japanese rice): 4335045, 4341544

Cross-references
  COG: COG5197

References
  Jin C et al. Human Yip1A specifies the localization of Yif1 to the Golgi apparatus. Biochem Biophys Res Commun 334:16-22 (2005) doi:10.1016/j.bbrc.2005.06.051
  Barrowman J et al. The Yip1p.Yif1p complex is required for the fusion competence of endoplasmic reticulum-derived vesicles. J Biol Chem 278:19878-84 (2003) doi:10.1074/jbc.M302406200
